Pathway figure: Schematic model of AmpC Beta-lactamase induction in Gram-negative organisms
Paper: Resistance to antibiotics targeted to the bacterial cell wall. I Nikolaidis, et al. Protein Sci. 2014 Mar;23(3):243-259. PMC3945833, F6

Caption: Schematic model of AmpC β-lactamase induction in Gram-negative organisms. The AmpG–AmpR–AmpC pathway as well as the BlrA/BlrB two component regulatory system are indicated. The presence of β-lactams results in excessive breakdown of the murein sacculus and thus in accumulation of muropeptides. This accumulation causes either the activation of AmpR (AmpG–AmpR–AmpC pathway shown on the left) or the phosphorylation of BlrA (BlrA/BlrB two component regulatory system shown on the right); in both situations, there is induction of the ampC gene. LT, lytic transglycosylase; PBP, Penicillin-Binding Protein.
